Ortholog: putrescine transport system substrate-binding protein
KEGG ortholog K11073
Symbol: potF, spuD, spuE

Pathways
ABC transporters (map02010)

Functional classification
KEGG Orthology (KO) > Brite Hierarchies > Protein families: signaling and cellular processes > Transporters
Transporters > ABC transporters, prokaryotic type > Mineral and organic ion transporters > Putrescine transporter

Genes in model organisms
Escherichia coli K-12 MG1655: potF
Pseudomonas aeruginosa PAO1: PA0295, spuD, spuE, PA1410, PA2592, PA2711

Cross-references
COG: COG0687
TC: 3.A.1.11.2

References
Pistocchi R et al. Characteristics of the operon for a putrescine transport system that maps at 19 minutes on the Escherichia coli chromosome. J Biol Chem 268:146-52 (1993) PMID:8416922
